MNXR102359: Phosphatidate phosphatase (18:1(9Z)/16:0)

Reaction: 1-(9Z)-octadecenoyl,2-hexadecanoyl-sn-glycerol 3-phosphate + H2O = 1,2-Diacyl-sn-glycerol (1-(9Z)-octadecenoyl,2-hexadecanoyl, 18:1(9Z)/16:0) + phosphate
Not balanced or not checked.
Compounds:
- 1-(9Z)-octadecenoyl,2-hexadecanoyl-sn-glycerol 3-phosphate (MNXM145698; biggM:pa1819Z160)
- H2O (WATER; mnx:WATER), H2O, charge 0, SMILES [H]O[H]
- 1,2-Diacyl-sn-glycerol (1-(9Z)-octadecenoyl,2-hexadecanoyl, 18:1(9Z)/16:0) (MNXM146745; biggM:12dgr1819Z160)
- phosphate (MNXM9; chebi:43474), HO4P, charge -2, SMILES [H]OP(=O)([O-])[O-]

The same reaction in each source database:
- BiGG PAPA1819Z160h (Phosphatidate phosphatase (18:1(9Z)/16:0)): 1,2-Diacyl-sn-glycerol (1-(9Z)-octadecenoyl,2-hexadecanoyl, 18:1(9Z)/16:0) + Phosphate = H2O H2O + 1-(9Z)-octadecenoyl,2-hexadecanoyl-sn-glycerol 3-phosphate
- BiGG PAPA_OLE_PALM (Phosphatidate phosphatase(18:1(9Z)/16:0)): Phosphate + 1,2-Diacyl-sn-glycerol (1-(9Z)-octadecenoyl,2-hexadecanoyl, 18:1(9Z)/16:0) = H2O H2O + 1-(9Z)-octadecenoyl,2-hexadecanoyl-sn-glycerol 3-phosphate
- ModelSEED rxn35005 (phosphatidate phosphatase (18:1(9Z)/16:0); R_PAPA1819Z160h): H2O + 1-(9Z)-octadecenoyl,2-hexadecanoyl-sn-glycerol 3-phosphate = Phosphate + 1,2-Diacyl-sn-glycerol (1-(9Z)-octadecenoyl,2-hexadecanoyl, 18:1(9Z)/16:0)
